# oxaloacetate acetylhydrolase
KEGG reaction R00338

Equation
Oxaloacetate + H2O <=> Oxalate + Acetate

Compounds
  H2O (C00001, H2O)
  Acetate (C00033, C2H4O2)
  Oxaloacetate (C00036, C4H4O5)
  Oxalate (C00209, C2H2O4)

Substrate-product pairs
  Acetate / Oxaloacetate (RC01380)
  Oxaloacetate / Oxalate (RC01381)

Enzymes
  oxaloacetase (EC 3.7.1.1)

Cross-references
  RHEA: 24435
